sigF regulon
Mycobacterium tuberculosis H37Rv, Abasy Atlas

Regulator gene: RNA polymerase sigma factor SigF

Activated targets (8):
- Rv2884, transcriptional regulator: weak evidence
- Rv0213c, methyltransferase: weak evidence
- sigF, RNA polymerase sigma factor SigF: strong evidence
- sigI, ECF RNA polymerase sigma factor SigI: strong evidence
- sigC, ECF RNA polymerase sigma factor SigC: strong evidence
- Rv0759c, hypothetical protein: weak evidence
- Rv0941c, hypothetical protein: weak evidence
- rsbW, anti-sigma factor RsbW: weak evidence

Targets with no stated sign (6):
- Rv3760, membrane protein: weak evidence
- Rv1053c: weak evidence
- PE22, PE family protein PE22: weak evidence
- Rv1875, hypothetical protein: weak evidence
- Rv0942, hypothetical protein: weak evidence
- fadD4, fatty-acid--CoA ligase FadD4: weak evidence
